Caption: Model of the effects of mutant Htt and the action of MK-28. Accumulation of misfolded mHtt inhibits ERAD, causing ER stress and inducing the activation of the UPR to either reestablish cellular homeostasis or trigger cell death. In the activation of the PERK pathway of the UPR, unfolded ER proteins bind to the chaperone BiP, allowing oligomerization and autophosphorylation of PERK, which phosphorylates eIF2α. EIF2α-P causes a transient global suppression of protein translation, reducing the ER protein load and ER stress. EIF2α-P also promotes the translation of ATF4, upregulating beneficial UPR target genes required for autophagy, antioxidant response, and amino acid metabolism. MK-28 activates PERK, extending the beneficial transient inhibition of protein synthesis and alleviating the ER load, promoting cell survival. This strategy does not affect the activation of GADD34, which promotes the restoration of translation in the long term by reduction of eIF2α-P. This, together with the reduction in ER stress prevents initiation of apoptosis.
Paper: A novel specific PERK activator reduces toxicity and extends survival in Huntington's disease models. Javier Ganz, et al. Sci Rep. 2020;10:6875. PMC7181660, Figure 7
Pathway figure: The effects of mutant Htt and the action of MK-28
